3-Oxo-5-Alpha-Steroids (cpd22045) in ModelSEED biochemistry

formula C19H29OR, charge 0; SMILES *C1CCC2C3CC[C@H]4CC(=O)CCC4(C)C3CCC12C

Synonyms: 3-oxo 5alpha- steroid; 3-oxo 5alpha- steroids; 3-oxo 5alpha-steroids; a 3-oxo-5alpha-steroid

MetaCyc 3-Oxo-5-Alpha-Steroids; ChEBI 13601

Consumed in:
- 3-Oxo-5-Alpha-Steroids + Acceptor <=> 3-Oxo-Delta-4-Steroids + Donor-H2 (rxn17238, EC 1.3.99.5)
- NADP + 3-Oxo-5-Alpha-Steroids <=> NADPH + H+ + 3-Oxo-Delta-4-Steroids (rxn45938)
- 3-Oxo-5-Alpha-Steroids + Sulfur-Acceptors <=> 2 H+ + 3-Oxo-Delta-4-Steroids + Donor-H2 (rxn48861)